Candidate Homo sapiens genes, from OCR of the figure and alias matching: MTOR, EIF4E, RHEB, TSC2, RAC1, BCR, SYK, CD19, RBL2, PTEN, FAR1, BAD, PI3, MEI1, RXRA, NEB, MDM2

Caption: PI3K-Akt signaling pathway changed in FSH-positive relative to negative NFPAs. Red: upregulated DEP. Blue: downregulated DEP
Paper: TMT-based quantitative proteomics revealed follicle-stimulating hormone (FSH)-related molecular characterizations for potentially prognostic assessment and personalized treatment of FSH-positive non-functional pituitary adenomas. Ya Wang, et al. EPMA J. 2019 Dec;10(4):395-414. PMC6882982, F5
Pathway figure: PI3K-Akt signaling pathway changed in FSH-positive relative to negative NFPAs
